The (Enterobacterial Phage T7) Portal Protein 10 (PPP10) Family (TC 1.W.10)

Transporter Classification Database family. Class 1: Channels/Pores; subclass 1.W: . Superfamily: Phage Portal Protein (PPP) Superfamily. 11 transport systems.

1.W.10.1.1  Head-tail connector (Escherichia phage T7 gene product 8) portal protein of 536 aa
  Example: PPP of Escherichia phage T7
  Substrates: deoxyribonucleic acid
  Protein: 8 (P03728) - Portal protein - Escherichia phage T7 (Bacteriophage T7) - Virion
  Structures: 3J4A, 6QWP, 6QX5, 6QXM, 6R21

1.W.10.1.2  Bacteriophage head to tail connecting portal protein
  Example: PPP of Roseomonas stagni
  Protein: SFK21429.1 - Bacteriophage head to tail connecting protein - Roseomonas stagni DSM 19981

1.W.10.1.3  Phage head-tail adapter portal protein of 553 aas
  Example: PPP of Oxalobacteraceae bacterium
  Protein: HCE08097.1 - TPA: phage head-tail adapter protein - Oxalobacteraceae bacterium

1.W.10.1.5  Uncharacterized protein of 560 aas
  Example: UP of Treponema denticola
  Protein: WP_010699123.1 - hypothetical protein - Treponema denticola

1.W.10.1.6  Uncharacterized protein of 556 aas
  Example: UP of Aminobacter aminovorans
  Protein: WP_115732651.1 - hypothetical protein - Aminobacter aminovorans

1.W.10.2.1  Uncharacterized protein of 517 aa
  Example: UP of Fusobacterium varium
  Protein: WP_005950206.1 - hypothetical protein - Fusobacterium varium

1.W.10.2.2  Uncharacterized protein of 505 aas
  Example: UP of Thermoplasmata archaeon
  Protein: PNX53637.1 - hypothetical protein BV458_03520 - Thermoplasmata archaeon M9B2D

1.W.10.3.1  Phage portal protein of 651 aas from a freshwater cyanophage Pf-WMP3, Infecting the cyanobacterium, Phormidium foveolarum (Liu et al. 2008).
  Example: PPP of Phormidium virus WMP3
  Protein: YP_001285799.1 - portal protein - Phormidium virus WMP3

1.W.10.3.2  Head-to-tail joining portal protein of 582 aas
  Example: PP of Vibrio phage 1.235.O._10N.261.52.B2
  Protein: AUR96941.1 - head-to-tail joining protein - Vibrio phage 1.235.O._10N.261.52.B2

1.W.10.3.3  Uncharacterized protein of 688 aas
  Example: UP of Acidimicrobiaceae bacterium
  Protein: MBO00979.1 - hypothetical protein CL438_10010 - Acidimicrobiaceae bacterium

1.W.10.3.4  Phage portal protein of 702 aas
  Example: PPP of Sinorhizobium phage phiM6
  Protein: AXP07702.1 - portal protein - Sinorhizobium phage phiM6 - 1 TMS